Chlamydia pneumoniae-Induced Foam Cell Formation Requires MyD88 Dependent and Independent Signaling and is Reciprocally Modulated by LXR Activation
Chlamydia pneumoniae-Induced Foam Cell Formation Requires MyD88 Dependent and Independent Signaling and is Reciprocally Modulated by LXR Activation. Shuang Chen, et al. J Immunol. ;181(10):7186-7193. PMC2662697, F6

C. pneumoniae infection mediates foam cell formation through at least two signalling pathways: TLR2 and TLR4-dependent signaling through MyD88, and TLR4-TRIF-dependent signalling. The MyD88 pathway leads to activation of NF-κB, and the TRIF pathway leads to activation of IRF3. The addition of ox-LDL increases C. pneumoniae-promoted foam cell formation and activates NF-κB and IRF3 signalling pathways. LXR agonists like GW3965 reverse C. pneumoniae-induced foam cell formation by increasing cholesterol efflux via ABCA1 expression. Others have shown that TLRs that can activate TRIF and IRF3 inhibit LXR responses () and we show that the LXR agonist GW3965, in turn, can inhibit C. pneumoniae-induced IRF3 activation, suggesting a bi-directional cross-talk. Thus, LXR activation can negatively modulate both TLR/MyD88 and TLR/TRIF-dependent innate immune signaling networks. Abbreviations: LXR= liver-X-receptor; ABCA1= ATP-binding cassette transporter.

Text mining of the figure suggests these Homo sapiens genes: TLR4, TLR2, CD14, CD36, ABCA1, MYD88, IRF3
